Candidate Drosophila melanogaster genes, from OCR of the figure and alias matching: Off, Su(H), step, On, mam

Caption: A simplified model of the Notch signaling transduction cascade in the fruit fly. The signal sending cell is in blue and the signal receiving cell is in earthy yellow. Upon binding with the Delta/Serrate ligands (Step 1), the Notch receptor sequentially processed metalloproteases of the ADAM/TACE family (Step 2) and the γ-secretase (Step 3), resulting in the release of NICD from the membrane. In the nucleus, NICD assembles with the CSL family protein Su(H) and the co-activator Mam to form a complex that regulates target gene expression (Step 4). In cells not receiving the activation signal, Notch is not processed and Su(H) interacts with co-repressors CtBP and Hairless to suppress the expression of target genes.
Paper: Notch Signaling in Insect Development: A Simple Pathway with Diverse Functions. Yao Chen, et al. Int J Mol Sci. 2023 Sep;24(18):14028. PMC10530718, F1
Pathway figure: Notch Signaling in Insect Development: A Simple Pathway with Diverse Functions
